# Zur regulon

Organism: Corynebacterium amycolatum SK46
Source: RegPrecise 3
Regulator type: Transcription factor
Regulation mode: repressor
Size: 9 genes in 3 operons
Method: comparative genomics reconstruction; positions are relative to the first gene's start codon

Regulated operons:
Operon mntA-mntB-mntC-mntD-mntR
  Site: GGTTGAAAATGCTTGTCGTTA at -143 (score 4.4)
  mntA (CORAM0001_0534): putative manganese ABC transporter, substrate-binding protein
  mntB (CORAM0001_0535): putative manganese ABC transporter, ATP-binding protein
  mntC (CORAM0001_0536): putative manganese ABC transporter, permease component
  mntD (CORAM0001_0537): putative manganese ABC transporter, permease component 2
  mntR (CORAM0001_0538): Manganese-dependent transcriptional regulator MntR
Operon znuA-znuC-znuB
  Site: AAAGGACAACTGTTTTCAATA at -85 (score 5.4)
  znuA (CORAM0001_1250): Zinc ABC transporter, periplasmic-binding protein ZnuA
  znuC (CORAM0001_1251): Zinc ABC transporter, ATP-binding protein ZnuC
  znuB (CORAM0001_1252): Zinc ABC transporter, inner membrane permease protein ZnuB
Operon yciC
  Site: TATTGATAAGCATTTTCAGTA at -36 (score 5.4)
  yciC (CORAM0001_0703): Putative metal chaperone, involved in Zn homeostasis, GTPase of COG0523 family

Biological process: Zinc homeostasis
Effector: Zinc ion, (Zn2+)
Regulator family: FUR
Regulator locus tag: CORAM0001_1534
Regulog: Zur - Corynebacteriaceae
